Automatic matches of the figure's words to Homo sapiens gene names (unchecked): PTEN, TSC2, TSC1, RHEB, MDM2

Caption: mTOR signaling cascade in the pathogenesis and prevention of skin cancer. The skin tumor promoter TPA induces mTORC1 activity, which in turn enhances the AKT --dependent cell-survival signaling pathway. TPA-mediated mTORC1 activation augments epidermal hyperplasia and dermal inflammation. Rapamycin inhibits TPA-mediated inflammation and tumor promotion by inhibiting mTORC1 activity. MDM2, murine double minute, pTEN, phosphatase and tensin homolog.
Paper: Rapamycin and mTORC1 Inhibition in the Mouse: Skin Cancer Prevention. Mohammad Athar, et al. Cancer Prev Res (Phila). ;4(7):957-961. PMC3136877, F1
Pathway figure: mTOR signaling cascade in the pathogenesis and prevention of skin cancer
